# murQP-yfeW

Organism: Escherichia coli K-12 MG1655
Source: RegulonDB 14.5
Location: 2545773-2549406, forward strand
Promoter sequences: the transcription start is the capital letter

Genes in order:
1. murQ (b2428): N-acetylmuramic acid 6-phosphate etherase
2. murP (b2429): N-acetylmuramic acid-specific PTS enzyme IICB component / anhydro-N-acetylmuramic acid transporter
3. yfeW (b2430): penicillin binding protein 4B

Transcription units:
- murQ, murP, yfeW. Weak evidence, PMID 21398637.
- murQ, murP, from promoter murQp1 (sigma70), start -40 from murQ, sequence tgcgagtgtagactcaatgattcctttaagcctgtcaattcgggatatatgattccatacAtctgcaattatttgatcgta; activated by CRP-cyclic-AMP; repressed by MurR. Weak evidence, PMID 18723630.
- murQ, murP, from promoter murQp2 (sigma70), start -32 from murQ, sequence tagactcaatgattcctttaagcctgtcaattcgggatatatgattccatacatctgcaaTtatttgatcgtaaatagtaa; activated by CRP-cyclic-AMP; repressed by MurR. Weak evidence, PMID 18723630.
- murQ, murP, from promoter murQp (sigma38), start -40 from murQ, sequence tgcgagtgtagactcaatgattcctttaagcctgtcaattcgggatatatgattccatacAtctgcaattatttgatcgta; activated by CRP-cyclic-AMP; repressed by MurR. Weak evidence, PMID 18723630.
